Relations of Homo sapiens FUT4 in Comparative Toxicogenomics Database, through Pathway Commons
Pathway Commons computed the links between genes from records about chemicals. Many just mean that two genes share a chemical or a treatment in the cited papers.

FUT4 has its expression controlled by ESR2 [PMID 20404318]; HBEGF [PMID 19919524]; NOG [PMID 27188386]; TGFB1 [PMID 30165855].
FUT4 is affected by (20S)-ginsenoside Rg3 [PMID 26427350]; 17beta-estradiol [PMID 20404318, 30165855, 31614463]; 2,3,7,8-tetrachlorodibenzodioxine [PMID 11007951]; Arsenic [PMID 25304211]; Delta(9)-tetrahydrocannabinol [PMID 32272438]; N(alpha)-methyl-L-tryptophan [PMID 31054353]; aflatoxin B1 [PMID 27153756]; all-trans-retinoic acid [PMID 15498508, 33167477]; benzo[a]pyrene [PMID 27901495]; bisphenol A [PMID 32080224]; calcitriol [PMID 16002434]; cycloheximide [PMID 11007951]; dorsomorphin [PMID 27188386]; doxorubicin [PMID 17852453]; entinostat [PMID 26272509, 27188386]; ethanol [PMID 19919524]; ethyl methanesulfonate [PMID 23649840]; formaldehyde [PMID 20655997, 23649840]; lead diacetate [PMID 22839698]; metformin [PMID 26036281]; methyl methanesulfonate [PMID 23649840]; nickel atom [PMID 25583101]; oligomycin A [PMID 26036281]; panobinostat [PMID 26272509, 27188386]; phorbol 13-acetate 12-myristate [PMID 26036281].
FUT4 is affected by rotenone [PMID 33512557]; sodium arsenite [PMID 34032870]; tamibarotene [PMID 15498508]; trichostatin A [PMID 24935251]; urethane [PMID 28818685]; valproic acid [PMID 23179753, 24383497, 24935251, 25979313, 26272509, 27188386 and 3 more]; zinc protoporphyrin [PMID 22839698].